microRNA: hsa-miR-4258
Species: Homo sapiens
Database: miRTarBase
Content: experimentally tested microRNA to target interactions; genes are those of the organism named

Weak evidence from HITS-CLIP, PMID 19536157 (7):
ZNF321P NLRP12 KIFC3 PHF7 DIRAS1 MFRP RAC3

Weak evidence from HITS-CLIP, PMID 21572407 (3):
TUBD1, GMPS, MAT2A

Weak evidence from HITS-CLIP, PMID 23313552 (7):
- NOL9 (nucleolar protein 9)
- EPB41L1 (erythrocyte membrane protein band 4.1 like 1)
- NCKAP1 (NCK associated protein 1)
- GET4 (guided entry of tail-anchored proteins factor 4)
- WDR59 (WD repeat domain 59)
- KIAA1958 (KIAA1958)
- GPR137B (G protein-coupled receptor 137B)

Weak evidence from HITS-CLIP, PMID 23824327 (30):
- DPY19L4 (dpy-19 like 4)
- RESF1 (retroelement silencing factor 1)
- WNT2B (Wnt family member 2B)
- ZMYM4 (zinc finger MYM-type containing 4)
- FBXO48 (F-box protein 48)
- PRPF38A (pre-mRNA processing factor 38A)
- BHMT2 (betaine--homocysteine S-methyltransferase 2)
- SSBP2 (single stranded DNA binding protein 2)
- OSTF1 (osteoclast stimulating factor 1)
- BRMS1L (BRMS1 like transcriptional repressor)
- ZNF573 (zinc finger protein 573)
- MED16 (mediator complex subunit 16)
- CASTOR2 (cytosolic arginine sensor for mTORC1 subunit 2)
- CYP20A1 (cytochrome P450 family 20 subfamily A member 1)
- CFHR5 (complement factor H related 5)
- ANGEL2 (angel homolog 2)
- C1D (C1D nuclear receptor corepressor)
- CTDSPL (CTD small phosphatase like)
- NUMBL (NUMB like endocytic adaptor protein)
- ZNF677 (zinc finger protein 677)
- CD99 (CD99 molecule (Xg blood group))
- TMPPE (transmembrane protein with metallophosphoesterase domain)
- ASB16 (ankyrin repeat and SOCS box containing 16)
- CPT1A (carnitine palmitoyltransferase 1A)
- NFRKB (nuclear factor related to kappaB binding protein)
- ERGIC1 (endoplasmic reticulum-golgi intermediate compartment 1)
- SZRD1 (SUZ RNA binding domain containing 1)
- TMEM106B (transmembrane protein 106B)
- RAB10 (RAB10, member RAS oncogene family)
- PRKX (protein kinase cAMP-dependent X-linked catalytic subunit)

Weak evidence from HITS-CLIP, PMID 24906430 (4):
- SLC60A2 (solute carrier family 60 member 2)
- LANCL3 (LanC like family member 3)
- LINC03040 (long independently transcribed non-coding RNA 3040)
- ZNF543 (zinc finger protein 543)

Weak evidence from HITS-CLIP, PMID 27418678 (2):
DGKE, FDFT1

Weak evidence from HITS-CLIP, PMID 28735896 (1):
- TSPAN9 (tetraspanin 9)

Weak evidence from PAR-CLIP, PMID 20371350 (1):
- CACNG8 (calcium voltage-gated channel auxiliary subunit gamma 8)

Weak evidence from PAR-CLIP, PMID 21572407 (2):
- PDE4C (phosphodiesterase 4C)
- RXRA (retinoid X receptor alpha)

Weak evidence from PAR-CLIP, PMID 22012620 (9):
ARF6 DDTL MARCHF4 POLR2E PPTC7 SLC43A2 WDR13 WWC1 ZNF385A

Weak evidence from PAR-CLIP, PMID 22100165 (3):
- ICAM3 (intercellular adhesion molecule 3)
- SYT7 (synaptotagmin 7)
- SF1 (splicing factor 1)

Weak evidence from PAR-CLIP, PMID 22291592 (2):
DUSP18, PHKB

Weak evidence from PAR-CLIP, PMID 23446348 (1):
- SLC25A16 (solute carrier family 25 member 16)

Weak evidence from PAR-CLIP, PMID 23592263 (5):
ARL5C, NCS1, SEPTIN8, NQO2, NSMCE1

Weak evidence from PAR-CLIP, PMID 23708386 (4):
SNX9 GFER TMEM233 STAC2

Weak evidence from PAR-CLIP, PMID 24398324 (2):
CBARP, MAFK

Weak evidence from PAR-CLIP, PMID 26701625 (2):
CSK, KLF2

Weak evidence from PAR-CLIP, PMID 27292025 (2):
LEMD2, PROSER3
